Equation: hexadecanoyl-[ACP] + 2 reduced [2Fe-2S]-[ferredoxin] + O2 + 2 H(+) = (4Z)-hexadecenoyl-[ACP] + 2 oxidized [2Fe-2S]-[ferredoxin] + 2 H2O
Left side:
- hexadecanoyl-[ACP]: GENERIC:9652; reactive part O-(S-hexadecanoylpantetheine-4'-phosphoryl)-L-serine residue (CHEBI:78483)
- O2 [dioxygen]: CHEBI:15379; formula O2, charge 0; SMILES O=O
- 2 x reduced [2Fe-2S]-[ferredoxin]: GENERIC:10001; reactive part [2Fe-2S](1+) (CHEBI:33738)
- 2 x H(+) [hydron]: CHEBI:15378; formula H, charge 1; SMILES [H+]
Right side:
- (4Z)-hexadecenoyl-[ACP]: GENERIC:11488; reactive part O-[S-(4Z)-hexadecenoylpantetheine-4'-phosphoryl]serine residue (CHEBI:85919)
- 2 x oxidized [2Fe-2S]-[ferredoxin]: GENERIC:10000; reactive part [2Fe-2S](2+) (CHEBI:33737)
- 2 x H2O [water]: CHEBI:15377; formula H2O, charge 0; SMILES O
Reaction SMILES (left to right): *N[C@@H](COP(=O)([O-])OCC(C)(C)[C@@H](O)C(=O)NCCC(=O)NCCSC(=O)CCCCCCCCCCCCCCC)C(*)=O.S1[Fe]S[Fe+]1.S1[Fe]S[Fe+]1.O=O.[H+].[H+]>>*N[C@@H](COP(=O)([O-])OCC(C)(C)[C@@H](O)C(=O)NCCC(=O)NCCSC(=O)CC/C=C\CCCCCCCCCCC)C(*)=O.S1[Fe+]S[Fe+]1.S1[Fe+]S[Fe+]1.[H]O[H].[H]O[H]
Status: approved, chemically balanced.

Enzymes curated in Swiss-Prot (6 proteins, 3 organisms):
- Coriandrum sativum (Coriander) (Chinese parsley): (P32063; experimental; PMID:12232129)
- Ophrys sphegodes (Early spider orchid) (Arachnites aranifera): SAD3 (E3PZR9; by similarity); SAD1 (E3PZS1; by similarity); SAD2 (E3PZS2; experimental; PMID:21436056)
- Ophrys arachnitiformis subsp. archipelagi (Orchid) (Ophrys exaltata subsp. archipelagi): SAD3 (E3PZS0; by similarity); SAD2 (E3PZS3; by similarity)

Literature: PMID:12232129, PMID:1454797, PMID:15939740, PMID:21436056

Enzyme classification: EC 1.14.19.11, acyl-[acyl-carrier-protein] 4-desaturase
Cross-references: MetaCyc RXN-8390; KEGG R11108
Rhea entry RHEA:38043.
